Reaction: Precorrin 2 (MNXM1372007) + NADP(+) (MNXM5) = H(+) (MNXM1) + NADPH (MNXM738702) + sirohydrochlorin (MNXM740871)
Mass and charge balanced.
Compounds:
- Precorrin 2 (MNXM1372007; seedM:cpd01620), C42H40N4O16, charge -8, SMILES C[C@@]1(CC(=O)[O-])C2=NC(=CC3=N/C(=C\C4=C(CC(=O)[O-])C(CCC(=O)[O-])=C(CC5=C(CCC(=O)[O-])C(CC(=O)[O-])=C(C2)N5)N4)[C@@H](CCC(=O)[O-])[C@]3(C)CC(=O)[O-])[C@H]1CCC(=O)[O-]
- NADP(+) (MNXM5; chebi:58349), C21H25N7O17P3, charge -3, SMILES NC(=O)C1=CC=C[N+]([C@@H]2O[C@H](COP(=O)([O-])OP(=O)([O-])OC[C@H]3O[C@@H](N4C=NC5=C4N=CN=C5N)[C@H](OP(=O)([O-])[O-])[C@@H]3O)[C@@H](O)[C@H]2O)=C1
- H(+) (MNXM1; mnx:PROTON), H, charge 1, SMILES [H+]
- NADPH (MNXM738702; chebi:57783), C21H26N7O17P3, charge -4, SMILES NC(=O)C1=CN([C@@H]2O[C@H](COP(=O)([O-])OP(=O)([O-])OC[C@H]3O[C@@H](N4C=NC5=C4N=CN=C5N)[C@H](OP(=O)([O-])[O-])[C@@H]3O)[C@@H](O)[C@H]2O)C=CC1
- sirohydrochlorin (MNXM740871; chebi:58351), C42H38N4O16, charge -8, SMILES C[C@@]1(CC(=O)[O-])/C2=C/C3=C(CC(=O)[O-])C(CCC(=O)[O-])=C(/C=C4\N=C(/C=C5\N/C(=C\C(=N2)[C@H]1CCC(=O)[O-])[C@@](C)(CC(=O)[O-])[C@@H]5CCC(=O)[O-])C(CC(=O)[O-])=C4CCC(=O)[O-])N3

The same reaction in each source database:
- ModelSEED: NADP + Precorrin 2 = NADPH + 2 H+ + Sirohydrochlorin

Names: sirohydrochlorin dehydrogenase; SHCHD; precorrin 2 dehydrogenase; R_PC2D

Source identifiers: ModelSEED rxn13395, ModelSEED rxn35404
MetaNetX MNXR145914
